Relations of Homo sapiens MIR1238 in Comparative Toxicogenomics Database, through Pathway Commons

MIR1238 is affected by Lactic Acid [PMID 30851411]; Silver [PMID 24974767]; biphenyl-4-amine [PMID 24857880].